ACYP2 (Homo sapiens): relations recorded in KEGG
The pairs below are inferred automatically from reactions and complexes. Any citations are for those, not for the pair itself.

ACYP2 catalyses a step that precedes the step catalysed by ACSM5; ACY1; PAFAH2; PIGL; PON1; SAT2.